Candidate Homo sapiens genes, from OCR of the figure and alias matching: CDK7, BRD4, CDK9, USP7, MYC, MAX, AURKA, PLK1
Candidate Mus musculus genes, from OCR of the figure and alias matching: Cdk7, Brd4, Cdk9, Usp7, Myc, Max, Aurka, Plk1

Caption: Various strategies to target Myc. Inhibitors of BRD4, CDK7, and CDK9 inhibit MYC expression at the transcriptional level. Inhibition of the PI3K/AKT/mTOR pathway blocks MYC translation, whereas USP7, AURKA, and PLK1 inhibitors destabilize Myc at the posttranslational level. 10058-F4 and Omomyc function to interrupt the Myc–Max dimeric complex. BRD4 bromodomain-containing 4, CDK7 cyclin-dependent kinase 7, CDK9 cyclin-dependent kinase 9, PLK1 polo-like kinases 1, PI3K/AKT/mTOR phosphatidylinositol 3-kinase/AKT/mammalian target of rapamycin
Paper: Targeting oncogenic Myc as a strategy for cancer treatment. Hui Chen, et al. Signal Transduct Target Ther. 2018;3:5. PMC5837124, F3
Pathway figure: Various strategies to target Myc
